Non-Canonical Wnt Pathway and the Notch and Sonic Hedgehog Pathway-The two major non-canonical pathways are Wnt/calcium and Planar Cell Polarity (PCP) pathways
Targeting the Wnt/beta-catenin Pathway in Cancer: Update on Effectors and Inhibitors. Nithya Krishnamurthy, et al. Cancer Treat Rev. ;62:50-60. PMC5745276, F2b

Non-Canonical Wnt Pathway and the Notch and Sonic Hedgehog Pathway-The two major non-canonical pathways are Wnt/calcium and Planar Cell Polarity (PCP) pathways. In the Wnt/calcium pathway, Wnt binding to Frizzled activates Dvl, causing calcium release from the endoplasmic reticulum, activating calcium-binding proteins including protein kinase C (PKC) and calmodulin-dependent kinase II (CamKII). Signal transduction through Ca2+ activates the nuclear factor of activated T cells (NFAT). The Wnt/PCP pathway is mediated by the GTPases RhoA and Ras, which through the RhoA-Rho-associated kinase (ROCK) axis or JNK, can exert effects on the cytoskeleton. A schematic of the Notch and Sonic Hedgehog pathway is shown.

Automatic matches of the figure's words to Homo sapiens gene names (unchecked): SMO, RHOA, HES1, SUFU, CTNNB1
